all-trans-retinol = 11-cis-retinol
Rhea reaction RHEA:19141

Left side:
- all-trans-retinol: CHEBI:17336; formula C20H30O, charge 0; SMILES CC1=C(/C=C/C(C)=C/C=C/C(C)=C/CO)C(C)(C)CCC1
Right side:
- 11-cis-retinol: CHEBI:16302; formula C20H30O, charge 0; SMILES CC1=C(/C=C/C(C)=C/C=C\C(C)=C\CO)C(C)(C)CCC1
Reaction SMILES (left to right): CC1=C(/C=C/C(C)=C/C=C/C(C)=C/CO)C(C)(C)CCC1>>CC1=C(/C=C/C(C)=C/C=C\C(C)=C\CO)C(C)(C)CCC1
Status: approved, chemically balanced.
Gene Ontology function: GO:0050251 retinol isomerase activity
Cross-references: KEGG R02369; MetaCyc RETINOL-ISOMERASE-RXN

Enzymes curated in Swiss-Prot (8 proteins, 8 organisms):
- Gallus gallus (Chicken): DEGS1, Sphingolipid delta(4)-desaturase DES1 (Q5F3C1; physiological direction left-to-right and right-to-left; experimental; PMID:23143414)
- Homo sapiens (Human): DEGS1, Sphingolipid delta(4)-desaturase DES1 (O15121; physiological direction left-to-right and right-to-left; experimental; PMID:23143414)
- Mus musculus (Mouse): Degs1, Sphingolipid delta(4)-desaturase DES1 (O09005; physiological direction left-to-right and right-to-left; experimental; PMID:23143414)
- Alexandromys fortis (Reed vole) (Microtus fortis): DEGS1, Sphingolipid delta(4)-desaturase DES1 (Q6UQ04; physiological direction left-to-right and right-to-left; by similarity)
- Bos taurus (Bovine): DEGS1, Sphingolipid delta(4)-desaturase DES1 (Q3ZBY7; physiological direction left-to-right and right-to-left; by similarity)
- Pongo abelii (Sumatran orangutan) (Pongo pygmaeus abelii): DEGS1, Sphingolipid delta(4)-desaturase DES1 (Q5RE51; physiological direction left-to-right and right-to-left; by similarity)
- Rattus norvegicus (Rat): Degs1, Sphingolipid delta(4)-desaturase DES1 (Q5XIF5; physiological direction left-to-right and right-to-left; by similarity)
- Xenopus tropicalis (Western clawed frog) (Silurana tropicalis): degs1, Sphingolipid delta(4)-desaturase DES1 (Q68FB8; physiological direction left-to-right and right-to-left; by similarity)

Literature: PMID:23143414
